Organism: Escherichia coli K-12 MG1655
Source: ECMDB

Proteins
Methylmalonyl-CoA decarboxylase (mmcD, b2919, P52045); Protein sbm (sbm, b2917, P27253); Uncharacterized protein ygfH (ygfH, b2920, P52043)

Metabolites
ADP; Adenosine triphosphate; Carbon dioxide; Hydrogen carbonate; Hydrogen ion; Phosphate; Propionic acid; Propionyl-CoA; Succinic acid; Succinyl-CoA

Reactions of these enzymes among the pathway's metabolites
1. Succinic acid + Propionyl-CoA => Propionic acid + Succinyl-CoA; enzyme: Uncharacterized protein ygfH (ygfH)

Pathway: propanoyl CoA degradation (PW002057)